AICA ribonucleotide
Gallus gallus, Comparative Toxicogenomics Database, MeSH C031143

AICA ribonucleotide results in increased phosphorylation of protein:
- MAPK1, PRKAA1, PRKAA2 (PMID 16837613)
- MAPK3 (PMID 17478073)

AICA ribonucleotide results in increased expression of protein:
- CYP11A1, STAR (PMID 16837613)

Interactions in context:
- AICA ribonucleotide affects the reaction [FSHB protein results in increased expression of CYP11A1 protein] (PMID 16837613)
- AICA ribonucleotide affects the reaction [FSHB protein results in increased secretion of Progesterone] (PMID 16837613)
- FSHB protein affects the reaction [AICA ribonucleotide results in increased expression of STAR protein] (PMID 16837613)
- FSHB protein affects the reaction [AICA ribonucleotide results in increased phosphorylation of MAPK1 protein] (PMID 16837613)
- PRKAA1 gene mutant form inhibits the reaction [FSHB protein affects the reaction [AICA ribonucleotide results in increased phosphorylation of MAPK1 protein]] (PMID 16837613)
- PRKAA1 protein affects the reaction [AICA ribonucleotide affects the reaction [FSHB protein results in increased secretion of Progesterone]] (PMID 16837613)
- PRKAA1 protein affects the reaction [FSHB protein affects the reaction [AICA ribonucleotide results in increased expression of STAR protein]] (PMID 16837613)
- AICA ribonucleotide affects the reaction [IGF1 protein results in increased expression of STAR protein] (PMID 17478073)
- AICA ribonucleotide affects the reaction [IGF1 protein results in increased phosphorylation of MAPK1 protein] (PMID 17478073)
- AICA ribonucleotide affects the reaction [IGF1 protein results in increased phosphorylation of MAPK3 protein] (PMID 17478073)
- AICA ribonucleotide affects the reaction [IGF1 protein results in increased secretion of Progesterone] (PMID 17478073)
- PRKAA2 protein promotes the reaction [AICA ribonucleotide affects the reaction [IGF1 protein results in increased expression of STAR protein]] (PMID 17478073)
- PRKAA2 protein promotes the reaction [AICA ribonucleotide affects the reaction [IGF1 protein results in increased phosphorylation of MAPK1 protein]] (PMID 17478073)
- PRKAA2 protein promotes the reaction [AICA ribonucleotide affects the reaction [IGF1 protein results in increased phosphorylation of MAPK3 protein]] (PMID 17478073)
- PRKAA2 protein promotes the reaction [AICA ribonucleotide affects the reaction [IGF1 protein results in increased secretion of Progesterone]] (PMID 17478073)
